Reaction: PMF [side 1] + hypotaurine [side 1] = PMF [side 2] + hypotaurine [side 2]
Mass and charge balanced. Transport between compartments.
Compounds:
- PMF (MNXM01; mnx:PMF), H, charge 1, SMILES [H+]
- hypotaurine (MNXM726; chebi:57853), C2H7NO2S, charge 0, SMILES [NH3+]CCS(=O)[O-]

The same reaction in each source database:
- ModelSEED: H+ [outside] + Hypotaurine [outside] = H+ [inside] + Hypotaurine [inside]

Names: Hypotaurine transport via proton symport

Source identifiers: ModelSEED rxn12560
MetaNetX MNXR137079
